Doyne honeycomb retinal dystrophy
KEGG disease H02110
Also called: Malattia leventinese
Category: Nervous system disease

Malattia leventinese (ML) or Doyne honeycomb retinal dystrophy (DHRD) is an autosomal dominant disorder characterized by yellow-white deposits known as drusen that accumulate beneath the retinal pigment epithelium. It is usually detected in early adult life and rarely in childhood-onset cases. Based on different patterns of drusen (radial pattern in ML or honeycomb pattern in DHRD) and other phenotypic variability, ML and DHRD were considered separate entities until 1999 when a single mutation in the gene EFEMP1 was found to be responsible for both conditions.

[Genes]
EFEMP1 (EGF-like fibulin extracellular matrix protein 1)

[Parent group]
Familial flecked retina syndrome

[Classification]
Human diseases in ICD-11 classification > 09 Diseases of the visual system > Disorders of the eyeball posterior segment > Disorders of the retina > 9B70  Inherited retinal dystrophies

[Cross-references]
ICD-11: 9B70
MeSH: C535602
OMIM: 126600

[References]
Marmorstein L. Association of EFEMP1 with malattia leventinese and age-related macular degeneration: a mini-review. Ophthalmic Genet 25:219-26 (2004) doi:10.1080/13816810490498305
Fu L et al. The R345W mutation in EFEMP1 is pathogenic and causes AMD-like deposits in mice. Hum Mol Genet 16:2411-22 (2007) doi:10.1093/hmg/ddm198
Stone EM et al. A single EFEMP1 mutation associated with both Malattia Leventinese and Doyne honeycomb retinal dystrophy. Nat Genet 22:199-202 (1999) doi:10.1038/9722
